Murein Biosynthesis in Escherichia coli SMS-3-5
Subsystem of iEcSMS35_1347, a genome-scale metabolic model of Escherichia coli SMS-3-5. It holds 15 reactions and 10 genes.

1. Murein polymerizing transglycosylase (MPTG)
   2 Undecaprenyl-diphospho-N-acetylmuramoyl-(N-acetylglucosamine)-L-ala-D-glu-meso-2,6-diaminopimeloyl-D-ala-D-ala [cytosol] -> 2 H+ [cytosol] + Two linked disacharide pentapeptide murein units (uncrosslinked, middle of chain) [periplasm] + 2 Undecaprenyl diphosphate [cytosol]
   Genes: (mrcA [EcSMS35_3673] and mviN [EcSMS35_2060]) or (mrcB [EcSMS35_0160] and mviN [EcSMS35_2060]) or (mviN [EcSMS35_2060] and pbpC [EcSMS35_2671])

2. Murein crosslinking transpeptidase 1A:(A2pm->D-ala) (periplasm) (MCTP1App)
   Two linked disacharide pentapeptide murein units (uncrosslinked, middle of chain) -> D-Alanine + Two disacharide linked murein units, pentapeptide crosslinked tetrapeptide (A2pm->D-ala) (middle of chain)  (periplasm)
   Genes: ftsI [EcSMS35_0089] or mrdA [EcSMS35_0655] or mrcB [EcSMS35_0160] or mrcA [EcSMS35_3673]

3. Murein D,D-carboxypeptidase (murein5px4p) (periplasm) (MDDCP1pp), EC 3.4.16.4
   H2O + Two disacharide linked murein units, pentapeptide crosslinked tetrapeptide (A2pm->D-ala) (middle of chain) -> D-Alanine + Two disacharide linked murein units, tetrapeptide corsslinked tetrapeptide (A2pm->D-ala) (middle of chain)  (periplasm)
   Genes: dacA [EcSMS35_0652] or dacB [EcSMS35_3478] or dacC [EcSMS35_0866] or dacD [EcSMS35_1051]

4. Murein L,D-carboxypeptidase (murein5px4p) (periplasm) (MLDCP1App), EC 3.4.17.13
   H2O + Two disacharide linked murein units, pentapeptide crosslinked tetrapeptide (A2pm->D-ala) (middle of chain) -> D-Alanyl-D-alanine + Two disacharide linked murein units, tripeptide crosslinked tetrapeptide (A2pm->D-ala) (middle of chain)  (periplasm)

5. Murein crosslinking transpeptidase 1B:(A2pm->A2pm) (periplasm) (MCTP1Bpp)
   Two linked disacharide pentapeptide murein units (uncrosslinked, middle of chain) -> D-Alanyl-D-alanine + Two disacharide linked murein units, pentapeptide corsslinked tripeptide (A2pm->A2pm) (middle of chain)  (periplasm)
   Genes: mrcB [EcSMS35_0160] or mrcA [EcSMS35_3673]

6. Murein L,D-carboxypeptidase (murein5px3p) (periplasm) (MLDCP3App), EC 3.4.17.13
   H2O + Two disacharide linked murein units, pentapeptide corsslinked tripeptide (A2pm->A2pm) (middle of chain) -> D-Alanyl-D-alanine + Two disacharide linked murein units, tripeptide crosslinked tripeptide (A2pm->A2pm) (middle of chain)  (periplasm)

7. Murein D,D-carboxypeptidase (murein5p5p) (periplasm) (MDDCP3pp), EC 3.4.16.4
   H2O + Two linked disacharide pentapeptide murein units (uncrosslinked, middle of chain) -> D-Alanine + Two linked disacharide pentapeptide and tetrapeptide murein units (uncrosslinked, middle of chain)  (periplasm)
   Genes: dacA [EcSMS35_0652] or dacB [EcSMS35_3478] or dacC [EcSMS35_0866] or dacD [EcSMS35_1051]

8. Murein D,D-carboxypeptidase (murein5p4p) (periplasm) (MDDCP4pp), EC 3.4.16.4
   H2O + Two linked disacharide pentapeptide and tetrapeptide murein units (uncrosslinked, middle of chain) -> D-Alanine + Two linked disacharide tetrapeptide murein units (uncrosslinked, middle of chain)  (periplasm)
   Genes: dacA [EcSMS35_0652] or dacB [EcSMS35_3478] or dacC [EcSMS35_0866] or dacD [EcSMS35_1051]

9. Murein L,D-carboxypeptidase (murein4p4p) (periplasm) (MLDCP1Bpp), EC 3.4.17.13
   H2O + Two linked disacharide tetrapeptide murein units (uncrosslinked, middle of chain) -> D-Alanine + Two linked disacharide tetrapeptide and tripeptide murein units (uncrosslinked, middle of chain)  (periplasm)

10. Murein L,D-carboxypeptidase (murein4p3p) (periplasm) (MLDCP2Bpp), EC 3.4.17.13
   H2O + Two linked disacharide tetrapeptide and tripeptide murein units (uncrosslinked, middle of chain) -> D-Alanine + Two linked disacharide tripeptide murein units (uncrosslinked, middle of chain)  (periplasm)

11. Murein polymerizing transglycosylase 2 (three linked units) (MPTG2)
   Two linked disacharide pentapeptide murein units (uncrosslinked, middle of chain) [periplasm] + Undecaprenyl-diphospho-N-acetylmuramoyl-(N-acetylglucosamine)-L-ala-D-glu-meso-2,6-diaminopimeloyl-D-ala-D-ala [cytosol] -> H+ [cytosol] + Three linked disacharide pentapeptide murein units (uncrosslinked, middle of chain) [periplasm] + Undecaprenyl diphosphate [cytosol]
   Genes: (mrcA [EcSMS35_3673] and mviN [EcSMS35_2060]) or (mrcB [EcSMS35_0160] and mviN [EcSMS35_2060]) or (mviN [EcSMS35_2060] and pbpC [EcSMS35_2671])

12. Murein crosslinking transpeptidase 1A:(A2pm->D-ala) (periplasm) (MCTP2App)
   Three linked disacharide pentapeptide murein units (uncrosslinked, middle of chain) -> 2 D-Alanine + Three disacharide linked murein units (pentapeptide crosslinked tetrapeptide (A2pm->D-ala) tetrapeptide corsslinked tetrapeptide (A2pm->D-ala)) (middle of chain)  (periplasm)
   Genes: ftsI [EcSMS35_0089] or mrdA [EcSMS35_0655] or mrcA [EcSMS35_3673] or mrcB [EcSMS35_0160]

13. Murein D,D-carboxypeptidase (murein5px4px4p) (periplasm) (MDDCP2pp), EC 3.4.16.4
   H2O + Three disacharide linked murein units (pentapeptide crosslinked tetrapeptide (A2pm->D-ala) tetrapeptide corsslinked tetrapeptide (A2pm->D-ala)) (middle of chain) -> D-Alanine + Three disacharide linked murein units (tetrapeptide crosslinked tetrapeptide (A2pm->D-ala) & tetrapeptide corsslinked tetrapeptide (A2pm->D-ala)) (middle of chain)  (periplasm)
   Genes: dacA [EcSMS35_0652] or dacB [EcSMS35_3478] or dacC [EcSMS35_0866] or dacD [EcSMS35_1051]

14. Murein L,D-carboxypeptidase (murein5p5p) (periplasm) (MLDCP2App), EC 3.4.17.13
   H2O + Two linked disacharide pentapeptide murein units (uncrosslinked, middle of chain) -> D-Alanyl-D-alanine + Two linked disacharide pentapeptide and tripeptide murein units (uncrosslinked, middle of chain)  (periplasm)

15. Murein D,D-carboxypeptidase (murein5p3p) (periplasm) (MDDCP5pp), EC 3.4.16.4
   H2O + Two linked disacharide pentapeptide and tripeptide murein units (uncrosslinked, middle of chain) -> D-Alanine + Two linked disacharide tetrapeptide and tripeptide murein units (uncrosslinked, middle of chain)  (periplasm)
   Genes: dacA [EcSMS35_0652] or dacB [EcSMS35_3478] or dacC [EcSMS35_0866] or dacD [EcSMS35_1051]